Curated chemical-gene interactions, Comparative Toxicogenomics Database
Organism: Danio rerio

The compound results in increased expression of mRNA:
- aanat2, abcb4, acp5a, adgrl3.1, aicda, ak7b, arf4b, arhgap27, arhgap42a, atf5a, azi2, hbba1, ba1l, bmp1a, mixl1, bsk146, btg4, btr22, c3a.2, ca15b, calml4b, camkvl, caspb, ccna1, cd4-2.1, cdab, cdh4, cfap58, chia.4, chrm5b, clxn, cmc1, cntn2, cntn3a.2, cpdb, cry3b, cryaba, crygs2, csrp1a, cth1, cthrc1b, cyp19a1b, cyp24a1, cyp2k22, cyp2k6, dao.3, ddx3xa, ddx4, dharma, dhx58, dmrt1, dot1l, drc1, e2f8, ek1, elnb, erf, esr1, esrp2, fgfr1b, ftr02, gabrb2a, gja8a, gpr34l, grm6b, guca1aa, guca1ab.1, hcar1-2, her1, hesx1, hlfb, hnf1bb, hoxb1a, hoxd12a, htr5ab, ift140, ighv1-2, ighv6-2, il12rb2, il15l, ints3, irf2a, irgf1, itk, kcnb2a, kcnk10b, kirrel1a, klf1, kmt2ca, krt17, l3mbtl3, lats1, lck, lhb, lingo3b, lipca, lnpkb, lpar5b, lpin1a, magi2a, mapre3a, MARCHF4, matn3a, mettl16, mfsd12a, mgat1b, mhc1uxa2, mhc2a, mier2, mpx, mttp, ncf2, ndufb10, nfxl1, nin, nitr1h, nitr9, nlgn2a, npc1, npsn, nr1d4a, nr1d4b, nr3c1, nrxn3a, nup153, ocstamp, or42a7, or42c2, or64c1, or92a4, or95a1, pcsk5a, pde4a, pde4ca, pign, pink1, pkhd1l1.1, plac8.2, plcb3, plxnd1, ppargc1a, ppfibp2b, prf1.6, ptger2b, pth1a, ptk2aa, ptpn1, ptpn22, rab44, rbm46 (PMID 27504894)
- ren, rh50, rhcga, rhcgl1, rpl35, rps27.1, sap130a, sat2a.2, scn4aa, sdhaf1, sdk1b, sec24d, setd1ba, sh3pxd2b, sipa1l1, sipa1l2b, skilb, slc13a3, slc24a1, slc26a10, slc27a1b, slc7a2, slco4a1, smpd3, snai1b, spef2, spic, stk24a, vamp7, sycp1, tas2r200.2, tbl1x, tbpl2, tgfa, tlr4ba, tmem117, tmem141, tmem232, tmem256, tmem39a, tnfsf13b, tnfsf18, tor1l1, tpt1, ttc27, ugt1b3, ugt5a2, ulk1a, unc5b, unc93a, vipr2, vtg1, vtg4, vtg5, vtg6, vtg7, zap70, zbtb20, znf148, zp3a.2 (PMID 27504894)
- mt2 (PMID 18214934)

The compound results in decreased expression of mRNA:
- arg1, asap2a, batf, bcl6ab, ca15a, cfap53, ch25h, cimap1b, crygm1, crygm7, csf2rb, CSF3, ctslb, cyp39a1, ddx11, dnaja1, fam221a, fancb, fbxo43, fosab, fosb, foxe3, foxg1c, foxq1a, ftr79, gja8b, grifin, guca1c, guca1d, guca1g, he1.1, he1.2, htr2cl1, ier2a, ifnphi4, il34, inpp4ab, itln1, kcnc4, kcnj1a.1, kcnj1a.2, lepa, lrit3b, lrmda, mettl13, mrps18c, mtnr1al, nfatc1, nitr3a, npas4a, nr1d1, nrp1b, or42e3, or62b1, or62b5, or70a8, or71ar1, or80a7, or92a1, pabpc1l, pde6ha, per1b, per3, ppp1r42, rpl5b, serpinh1b, slc35h1, slco1f2, smtlb, sos1, stc1l, stk33, taar10c, tert, trim46a, znf831 (PMID 27504894)
- slc11a2, slc39a1 (PMID 23912858)

Effects on cell and tissue processes:
- the compound results in decreased cell population proliferation, in Liver, Cell Line (PMID 23912858)
- Cadmium Chloride promotes the reaction [the compound inhibits the reaction [Taurocholic Acid results in increased olfactory behavior]], in Embryo, Nonmammalian (PMID 29890505)
- Cadmium Chloride promotes the reaction [the compound inhibits the reaction [[Taurocholic Acid results in increased olfactory behavior] which results in increased response to odorant]], in Embryo, Nonmammalian (PMID 29890505)
- the compound affects the reaction [Cadmium Chloride inhibits the reaction [Taurocholic Acid results in increased olfactory behavior]], in Embryo, Nonmammalian (PMID 29890505)
- the compound affects the reaction [Cadmium Chloride inhibits the reaction [[Taurocholic Acid results in increased olfactory behavior] which results in increased response to odorant]], in Embryo, Nonmammalian (PMID 29890505)
- the compound inhibits the reaction [Cysteine results in increased olfactory behavior], in Embryo, Nonmammalian (PMID 29890505)
- the compound inhibits the reaction [[Cysteine results in increased olfactory behavior] which results in increased response to odorant], in Embryo, Nonmammalian (PMID 29890505)
- the compound inhibits the reaction [Taurocholic Acid results in increased olfactory behavior], in Embryo, Nonmammalian (PMID 29890505)
- the compound inhibits the reaction [[Taurocholic Acid results in increased olfactory behavior] which results in increased response to odorant], in Embryo, Nonmammalian (PMID 29890505)
- the compound results in increased positive regulation of leukocyte proliferation, in Neutrophils (PMID 29902668)

Compound: Zinc Sulfate (MeSH D019287)
